TFB1 (SGD:S000002719)
GO-CAM causal activity model. Organism: Saccharomyces cerevisiae S288C.

Annotated activities:
- TFB1 acts in nucleotide-excision repair [PMID 7891722]
- TFB1 acts in transcription by RNA polymerase I [PMID 12015980]
- TFB1 acts in transcription by RNA polymerase II [PMID 19818408]
- TFB1 has phosphatidylinositol-3-phosphate binding [PMID 15909982]
- TFB1 has phosphatidylinositol-5-phosphate binding [PMID 15909982]
Other statements:
- TFB1 (located in cytosol) [PMID 22932476]
- TFB1 (located in nucleus) [PMID 22932476]
- TFB1 (part of nucleotide-excision repair factor 3 complex) [PMID 8855246]
- TFB1 (part of transcription factor TFIIH core complex) [PMID 14500720]
- TFB1 (part of transcription factor TFIIH holo complex) [PMID 27381459]